GCM1: pathway-derived functional interactions
Reactome functional interaction network. Organism: Homo sapiens.

- GCM1 is acted on by [expression control] POU2F1.